Neuroinflammation (part 1 of 2)
Parkinson's Disease Map. Organism: Homo sapiens.

Steps:
1. CASP8 [neuron] => Caspase 8 (CASP8 (p10) {active}) [neuron] (catalysed by TNFR1 complex (TNF:FADD:TNFRSF1A {active}:TRADD) [neuron], FAS {active}:FADD [neuron]; PMID 22024597)
2. Caspase 8 (CASP8 (p10) {active}) [neuron] activates extrinsic apoptotic signalling pathway [neuron] (PMID 22024597)
3. extrinsic apoptotic signalling pathway [neuron] activates apoptosis [neuron] (PMID 22024597)
4. apoptosis [neuron] activates neuron death [neuron] (PMID 22024597)
5. neuron death [neuron] activates ATP (PMID 19812374)
6. neuron death [neuron] activates ADP (PMID 25972780, 11245682)
7. neuron death [neuron] activates UDP (PMID 19262132, 17410128)
8. neuron death [neuron] activates DAMP and PAMP signalling [microglia] (PMID 19812374, 21248133)
9. purinergic receptor (P2RX7:P2RX7 {active}) [microglia] => purinergic receptor (P2RX7:P2RX7 {active}) [microglia] (catalysed by ATP, ADP; PMID 25972780, 19812374, 11245682)
10. purinergic receptor (P2RX7:P2RX7 {active}) [microglia] activates Calcineurin [microglia] (PMID 19812374)
11. purinergic receptor (P2RX7:P2RX7 {active}) [microglia] activates NLRP3 inflammasome complex [microglia] (PMID 21508263, 19812374)
12. Na+ => Na+ [microglia] (transport; catalysed by purinergic receptor (P2RX7:P2RX7 {active}) [microglia]; PMID 20168318, 19812374)
13. Ca2+ => Ca2+ [microglia] (transport; catalysed by purinergic receptor (P2RX7:P2RX7 {active}) [microglia]; PMID 19812374)
14. K+ [microglia] => K+ (transport; catalysed by purinergic receptor (P2RX7:P2RX7 {active}) [microglia]; PMID 19812374)
15. purinergic receptor (P2RX7:P2RX7 {active}) [microglia] activates MAPK cascade [microglia] (PMID 19812374)
16. Calcineurin [microglia] activates NFkB cascade [microglia] (PMID 25199950)
17. TF NFAT (NFATC1 {phosphorylated}:NFATC3 {phosphorylated}) [microglia] => TF NFAT (NFATC1:NFATC3) {active} [microglia] (catalysed by Calcineurin [microglia]; PMID 20477948, 25199950, 19812374, 21317391)
18. TF NFAT (NFATC1:NFATC2) {active} [microglia] => TF NFAT (NFATC1:NFATC2) {active} [microglia] (catalysed by Calcineurin [microglia]; PMID 21317391)
19. NFkB cascade [microglia] activates proliferation [microglia] (PMID 16393992)
20. NFkB cascade [microglia] activates IKK (IKBKB {phosphorylated at S176, phosphorylated at S180}:CHUK) {active} [microglia] (PMID 26008812, 22723946)
21. NFkB cascade [microglia] activates TNF [microglia] (PMID 26272943)
22. NFkB cascade [microglia] activates LRRK2 mRNA [nucleus] (PMID 22302802, 24479685, 24927544, 24661004, 22594666)
23. NFkB cascade [microglia] activates TF NFKB (RELA:NFKB1) {active} [nucleus] (PMID 26157004, 21772278, 20303880)
24. NFkB cascade [microglia] activates cytokine production [microglia] (PMID 25907448)
25. LRRK2 {active} [microglia] => LRRK2 {phosphorylated at S935, phosphorylated at S910} [microglia] (catalysed by IKK (IKBKB {phosphorylated at S176, phosphorylated at S180}:CHUK) {active} [microglia]; PMID 26008812, 22723946)
26. TNF [microglia] activates inflammatory response [microglia] (PMID 26272943)
27. TNF [microglia] activates microglia cell mediated neurotoxicity [microglia] (PMID 24272709)
28. TNF [microglia] activates activated microglia M1 [microglia] (PMID 27167199, 26921471)
29. TNF [microglia] => TNF (transport; PMID 20303880)
30. inflammatory response [microglia] activates TNF mRNA [nucleus] (PMID 27404846)
31. inflammatory response [microglia] activates IL1B mRNA [nucleus] (PMID 27404846)
32. inflammatory response [microglia] activates microglia cell mediated neurotoxicity [microglia] (PMID 27404846)
33. TNF mRNA [nucleus] activates activated microglia M1 [nucleus] (PMID 25463515, 24597893, 22496842)
34. TNF mRNA [nucleus] activates activated microglia M1 [nucleus] (PMID 22594666)
35. TNF mRNA [nucleus] activates TNF [microglia] (PMID 25908255, 25969543)
36. IL1B mRNA [nucleus] activates activated microglia M1 [nucleus] (PMID 26646749, 25463515, 22496842)
37. IL1B mRNA [nucleus] activates activated microglia M1 [nucleus] (PMID 22594666)
38. activated microglia M1 [microglia] activates IL6 [microglia] (PMID 12631585, 22024597, 19269040, 20303880)
39. activated microglia M1 [microglia] activates NOS2 [microglia] (PMID 12631585, 19269040, 20303880)
40. activated microglia M1 [microglia] activates TNF [microglia] (PMID 12631585, 22024597, 19269040, 20303880)
41. activated microglia M1 [microglia] activates IFNG [microglia] (PMID 22024597, 21234362)
42. activated microglia M1 [microglia] activates microglia cell mediated neurotoxicity [microglia] (PMID 22356806)
43. activated microglia M1 [microglia] inhibits PI3K cascade [microglia] (PMID 28627590)
44. activated microglia M1 [microglia] inhibits phagocytosis [microglia] (PMID 19655259, 23386811)
45. activated microglia M1 [microglia] activates PTGS2 [microglia] (PMID 19269040, 20303880)
46. IL6 [microglia] activates activated microglia M1 [microglia] (PMID 29987762)
47. IL6 [microglia] => IL6 (transport; PMID 20303880)
48. IL6 may activate neuron death [neuron] (PMID 22024597)
49. L-Arg [microglia] => nitric oxide [microglia] + citrulline [microglia] (dissociation; catalysed by NOS2 [microglia]; PMID 19655259, 11463332, 20195798)
50. NOS2 [microglia] activates activated microglia M1 [microglia] (PMID 29987762, 27167199)
51. nitric oxide [microglia] => nitric oxide (PMID 20195798)
52. nitric oxide + hypoxia stimulates neuron death [neuron] (PMID 20195798)
53. superoxide + nitric oxide => peroxynitrite (association; PMID 15998743, 20195798)
54. nitric oxide + superoxide => peroxynitrite (association; PMID 20303880)
55. peroxynitrite activates neuron death [neuron] (PMID 20195798, 16156895)
56. IFNG [microglia] => IFNG (transport; PMID 21234362)
57. LRRK2 {active} [microglia] => LRRK2 {active} [microglia] (possibly catalysed by LPS [microglia], IFNG [microglia], tat HIV [microglia], ADP [microglia]; PMID 22302802, 23190742, 22723946, 22342962)
58. IFNG may activate neuron death [neuron] (PMID 17376993, 22024597)
59. IFNG activates IFNGR2:IFNGR1:JAK2:JAK1 [microglia] (PMID 17376993, 16467521)
60. IFNGR2:IFNGR1:JAK2:JAK1 [microglia] activates JAK-STAT cascade [microglia] (PMID 21482445, 16467521)
61. IFNGR2:IFNGR1:JAK2:JAK1 [microglia] activates NFkB cascade [microglia] (PMID 16407283)
62. IFNGR2:IFNGR1:JAK2:JAK1 [microglia] activates MAPK7 [microglia] (PMID 24479685, 24661004)
63. JAK-STAT cascade [microglia] activates TF IRF (IRF1) {active} [nucleus] (PMID 21482445, 16467521)
64. TF IRF (IRF1) {active} [nucleus] activates LRRK2 mRNA [nucleus] (PMID 20921534)
65. TF IRF (IRF1) {active} [nucleus] activates PLXNA1 mRNA [nucleus] (PMID 16467521)
66. TF IRF (IRF1) {active} [nucleus] activates NRP1 mRNA [nucleus] (PMID 16467521)
67. LRRK2 mRNA [nucleus] activates activated microglia M1 [nucleus] (PMID 24479685, 24661004)
68. PLXNA1 mRNA [nucleus] activates apoptosis [nucleus] (PMID 16467521)
69. NRP1 mRNA [nucleus] activates apoptosis [nucleus] (PMID 16467521)
70. MAPK7 [microglia] activates LRRK2 mRNA [nucleus] (PMID 24479685, 24661004)
71. LRRK2 {active} [microglia] activates NOS2 mRNA [nucleus] (PMID 22302802, 22342962)
72. LRRK2 {active} [microglia] activates cytoskeleton organisation [microglia] (PMID 22302802)
73. LRRK2 {active} [microglia] inhibits inflammatory response [microglia] (PMID 22012435, 22594666, 21983832)
74. LRRK2 {active} [microglia] activates inflammatory response [microglia] (PMID 22302802, 24927544, 20921534, 22594666, 25463515)
75. LRRK2 {active} [microglia] inhibits p50 dimer (NFKB1) [nucleus] (PMID 22496842)
76. LRRK2 {active} [microglia] activates phagocytosis [microglia] (PMID 23190742, 24655756)
77. LRRK2 {active} [microglia] activates TNF mRNA [nucleus] (PMID 22302802, 22342962)
78. LRRK2 {active} [microglia] activates cell chemotaxis [microglia] (PMID 25926623)
79. LRRK2 {active} [microglia] + NRON mRNA [microglia] => NRON complex (NRON mRNA:LRRK2 {active}) [microglia] (association; PMID 22012435, 22594666, 21983832)
80. LRRK2 {active} [microglia] inhibits PKA [microglia] (PMID 26646749)
81. LRRK2 {active} [microglia] activates MAPK cascade [microglia] (PMID 22496842)
82. LRRK2 {active} [microglia] activates cell migration [microglia] (PMID 22302802)
83. LRRK2 {active} [microglia] inhibits Crohn disease [microglia] (PMID 22012435, 18587394, 22594666, 21983832)
84. LRRK2 {active} [microglia] activates IL6 mRNA [nucleus] (PMID 22342962)
85. NOS2 mRNA [nucleus] activates activated microglia M1 [nucleus] (PMID 25463515, 22496842)
86. NOS2 mRNA [nucleus] activates activated microglia M1 [nucleus] (PMID 19812374)
87. p50 dimer (NFKB1) [nucleus] inhibits TF NFKB (RELA:NFKB1) {active} [nucleus] (PMID 26646749, 22496842)
88. TF NFKB (RELA:NFKB1) {active} [nucleus] activates CYBB mRNA [nucleus] (PMID 16407283, 26157004)
89. TF NFKB (RELA:NFKB1) {active} [nucleus] activates NOS2 mRNA [nucleus] (PMID 26157004, 19812374, 25463515, 22496842)
90. TF NFKB (RELA:NFKB1) {active} [nucleus] activates IFNG mRNA [nucleus] (PMID 24597893)
91. TF NFKB (RELA:NFKB1) {active} [nucleus] activates TNF mRNA [nucleus] (PMID 25969543, 27224303, 25463515, 24597893, 22496842)
92. TF NFKB (RELA:NFKB1) {active} [nucleus] activates PTGS2 mRNA [nucleus] (PMID 26646749, 19812374)
93. TF NFKB (RELA:NFKB1) {active} [nucleus] activates NLRP3 mRNA [nucleus] (PMID 24625061)
94. TF NFKB (RELA:NFKB1) {active} [nucleus] activates cytokine production [microglia] (PMID 26157004, 27224303)
95. TF NFKB (RELA:NFKB1) {active} [nucleus] activates IL1B mRNA [nucleus] (PMID 26646749, 25969543, 25463515, 24625061, 22496842)
96. TF NFKB (RELA:NFKB1) {active} [nucleus] activates IL6 mRNA [nucleus] (PMID 12631585, 27224303, 25463515, 22496842)
97. CYBB mRNA [nucleus] activates activated microglia M1 [nucleus] (PMID 16407283)
98. IFNG mRNA [nucleus] activates activated microglia M1 [nucleus] (PMID 22012435, 21983832)
99. IFNG mRNA [nucleus] activates activated microglia M1 [nucleus] (PMID 24597893)
100. PTGS2 mRNA [nucleus] activates activated microglia M1 [nucleus] (PMID 19812374)
101. PTGS2 mRNA [nucleus] activates activated microglia M1 [nucleus] (PMID 26646749, 19812374)
102. NLRP3 mRNA [nucleus] activates activated microglia M1 [nucleus] (PMID 24625061)
103. cytokine production [microglia] activates microglia cell mediated neurotoxicity [microglia] (PMID 25594175, 27224303, 25907448)
104. IL6 mRNA [nucleus] activates activated microglia M1 [nucleus] (PMID 12631585, 25463515, 22496842)
105. IL6 mRNA [nucleus] activates activated microglia M1 [nucleus] (PMID 25463515, 22496842)
106. TF NFAT (NFATC1:NFATC3) {active} [microglia] => TF NFAT (NFATC3:NFATC1) {active} [nucleus] (transport; inhibited by NRON complex (NRON mRNA:LRRK2 {active}) [microglia]; PMID 22012435, 22594666, 21983832)
107. TF NFAT (NFATC1:NFATC2) {active} [microglia] => TF NFAT (NFATC2:NFATC1) {active} [nucleus] (transport; inhibited by NRON complex (NRON mRNA:LRRK2 {active}) [microglia]; PMID 22012435, 22594666, 21983832, 21317391)
108. TF NFAT (NFATC3:NFATC1) {active} [nucleus] activates CXCL2 mRNA [nucleus] (PMID 20477948, 25199950)
109. TF NFAT (NFATC3:NFATC1) {active} [nucleus] activates CCL3 mRNA [nucleus] (PMID 25199950, 19014371, 21317391)
110. TF NFAT (NFATC3:NFATC1) {active} [nucleus] activates IL1B mRNA [nucleus] (PMID 22594666)
111. TF NFAT (NFATC3:NFATC1) {active} [nucleus] activates NOS2 mRNA [nucleus] (PMID 19812374)
112. TF NFAT (NFATC3:NFATC1) {active} [nucleus] activates PTGS2 mRNA [nucleus] (PMID 19812374)
113. TF NFAT (NFATC3:NFATC1) {active} [nucleus] activates IFNG mRNA [nucleus] (PMID 22012435, 21983832)
114. TF NFAT (NFATC3:NFATC1) {active} [nucleus] activates TNF mRNA [nucleus] (PMID 22594666)
115. CXCL2 mRNA [nucleus] activates cell chemotaxis [nucleus] (PMID 16081203)
116. CCL3 mRNA [nucleus] activates cell chemotaxis [nucleus] (PMID 16081203)
117. TF NFAT (NFATC2:NFATC1) {active} [nucleus] activates CCL3 mRNA [nucleus] (PMID 21317391)
118. TF NFAT (NFATC2:NFATC1) {active} [nucleus] activates CCL2 mRNA [nucleus] (PMID 21317391)
119. CCL2 mRNA [nucleus] activates cell chemotaxis [nucleus] (PMID 16081203)
120. p50 dimer (NFKB1) [microglia] => p50 dimer (NFKB1) [nucleus] (catalysed by PKA [microglia]; PMID 26646749)
121. MAPK cascade [microglia] activates NFkappaB cascade [microglia] (PMID 26157004)
122. MAPK cascade [microglia] activates MAPK14 [microglia] (PMID 25377425)
123. MAPK cascade [microglia] activates cytokine production involved in inflammatory response [microglia] (PMID 25209287)
124. MAPK cascade [microglia] activates TF AP1 {active} [nucleus] (PMID 25463515)
125. NFkappaB cascade [microglia] activates AGTR1 [microglia] (PMID 25377425)
126. NFkappaB cascade [microglia] activates PTGS2 [microglia] (PMID 25595674)
127. NFkappaB cascade [microglia] activates cytokine production involved in inflammatory response [microglia] (PMID 25209287)
128. NFkappaB cascade [microglia] activates IL6 [microglia] (PMID 25595674)
129. NFkappaB cascade [microglia] activates TNF [microglia] (PMID 25595674, 24272709)
130. NFkappaB cascade [microglia] activates ROCK2 [microglia] (PMID 25377425)
131. NFkappaB cascade [microglia] activates NOS2 [microglia] (PMID 25595674)
132. NFkappaB cascade [microglia] activates IL1B [microglia] (PMID 25595674)
133. AGTR1 [microglia] activates inflammatory response [microglia] (PMID 29987762)
134. AGTR1 [microglia] activates IL1B [microglia] (PMID 29987762)
135. AGTR1 [microglia] activates microglia cell mediated neurotoxicity [microglia] (PMID 25908255)
136. AGTR1 [microglia] inhibits ARG1 [microglia] (PMID 29987762, 27167199)
137. AGTR1 [microglia] inhibits PPARG [microglia] (PMID 22356806)
138. AGTR1 [microglia] activates NOS2 [microglia] (PMID 29987762, 27167199)
139. AGTR1 [microglia] activates IGF1R [microglia] (PMID 27167199)
140. AGTR1 [microglia] activates angiotensin type I receptor activity [microglia] (PMID 23774254)
141. AGTR1 [microglia] activates IGF1 (PMID 27167199)
142. AGTR1 [microglia] activates NADPH oxidase activity [microglia] (PMID 29987762)
143. AGTR1 [microglia] activates IL6 [microglia] (PMID 29987762)
144. AGTR1 [microglia] activates ERK1 and ERK2 cascade [microglia] (PMID 25377425, 24272709)
145. AGTR1 [microglia] activates CD68 [microglia] (PMID 29987762)
146. AGTR1 [microglia] activates TNF [microglia] (PMID 27167199, 26921471)
147. IL1B [microglia] activates inflammatory response [microglia] (PMID 25908255)
148. IL1B [microglia] => IL1B {active} (transport; PMID 20303880)
149. IL1B [microglia] => IL1B [microglia] (catalysed by CASP1 {active} [microglia]; PMID 19812374)
150. IL1B [microglia] activates activated microglia M1 [microglia] (PMID 29987762)
151. IL1R1 [neuron] => IL1 receptor complex (IRAK4:IL1R1 {active}:MYD88:IL1B {active}:TRAF6) {active} [neuron] (catalysed by IL1B {active}; PMID 20303880)
152. IL1R1 [microglia] => IL1 receptor complex (TRAF6:IL1B {active}:IL1R1 {active}:MYD88:IRAK4) {active} [microglia] (catalysed by IL1B {active}; PMID 20303880)
153. IL1 receptor complex (IRAK4:IL1R1 {active}:MYD88:IL1B {active}:TRAF6) {active} [neuron] activates MAP3K7 {active} [neuron] (PMID 22024597, 12242293)
154. IL1 receptor complex (TRAF6:IL1B {active}:IL1R1 {active}:MYD88:IRAK4) {active} [microglia] activates NFkB cascade [microglia] (PMID 22024597)
155. ARG1 [microglia] activates activated microglia M1 [microglia] (PMID 29987762, 27167199)
156. L-Arg [microglia] => ornithine [microglia] (catalysed by ARG1 [microglia]; PMID 19655259, 24597893)
157. PPARG [microglia] inhibits activated microglia M1 [microglia] (PMID 22356806)
158. IGF1R [microglia] inhibits AGTR1 [microglia] (PMID 27167199)
159. IGF1R [microglia] activates AGTR2 [microglia] (PMID 27167199)
160. angiotensin type I receptor activity [microglia] activates RHOA [microglia] (PMID 23774254)
161. angiotensin type I receptor activity [microglia] activates ROCK kinase activity [microglia] (PMID 23774254)
162. angiotensin type I receptor activity [microglia] activates ROCK2 [microglia] (PMID 23774254)
163. RHOA [microglia] activates ROCK kinase activity [microglia] (PMID 23774254)
164. ROCK kinase activity [microglia] activates AGTR1 [microglia] (PMID 23774254)
165. ROCK2 [microglia] activates ROCK kinase activity [microglia] (PMID 23774254)
166. ROCK2 [microglia] activates NFkappaB cascade [microglia] (PMID 24272709)
167. ROCK2 [microglia] activates PPP1R12A {phosphorylated} [microglia] (PMID 25908255)
168. ROCK2 [microglia] activates MAPK cascade [microglia] (PMID 25377425)
169. PPP1R12A {phosphorylated} [microglia] activates microglia cell mediated neurotoxicity [microglia] (PMID 25908255)
170. IGF1 activates IGF1R [microglia] (PMID 27167199)
171. IGF1 activates IGF1R [astrocyte] (PMID 27167199)
172. IGF1R [astrocyte] inhibits AGT mRNA [nucleus] (PMID 27167199)
173. AGT mRNA [nucleus] activates AGT (PMID 27167199)
174. AGT activates AGTR1 [microglia] (PMID 27167199, 24272709)
175. ERK1 and ERK2 cascade [microglia] activates NADPH oxidase complex (CYBA:CYBB:RAC1 {GTP}:NCF4:RAC2 {GTP}:NCF2 {phosphorylated}:NCF1 {phosphorylated}) {active} [microglia] (PMID 28978491)
176. NADPH oxidase complex (CYBA:CYBB:RAC1 {GTP}:NCF4:RAC2 {GTP}:NCF2 {phosphorylated}:NCF1 {phosphorylated}) {active} [microglia] activates ROS [microglia] (PMID 24272709, 25209287)
177. NADPH oxidase complex (CYBA:CYBB:RAC1 {GTP}:NCF4:RAC2 {GTP}:NCF2 {phosphorylated}:NCF1 {phosphorylated}) {active} [microglia] activates RHOA [microglia] (PMID 25377425)
178. ROS [microglia] activates ROCK2 [microglia] (PMID 24272709)
179. ROS [microglia] activates NFkB cascade [microglia] (PMID 24455696)
180. ROS [microglia] activates NFkappaB cascade [microglia] (PMID 25377425, 25209287)
181. ROS [microglia] activates NFE2L2 cascade [microglia] (PMID 24597893, 24455696)
182. ROS [microglia] activates MAPK cascade [microglia] (PMID 24597893, 24455696)
183. ROS [microglia] activates MAPK cascade [microglia] (PMID 25209287)
184. NFE2L2 cascade [microglia] activates TF NFE2L2 [nucleus] (PMID 24597893, 24455696)
185. TF NFE2L2 [nucleus] inhibits activated microglia M1 [nucleus] (PMID 24597893, 24455696)
186. CD68 [microglia] activates phagocytosis [microglia] (PMID 29987762)
187. PTGS2 [microglia] activates ROS [microglia] (PMID 21234362)
188. PTGS2 [microglia] activates prostaglandin E2 [microglia] (PMID 20303880)
189. prostaglandin E2 [microglia] => prostaglandin E2 (transport; PMID 20303880)
190. cytokine production involved in inflammatory response [microglia] activates microglia cell mediated neurotoxicity [microglia] (PMID 25209287)
191. cytokine production involved in inflammatory response [microglia] activates TNF [microglia] (PMID 25594175)
192. MAPK14 [microglia] => MAPK14 {phosphorylated at T180} [microglia] (inhibited by NR4A1 [microglia]; PMID 27889907)
193. MAPK14 [microglia] activates NADPH oxidase complex (CYBA:CYBB:RAC1 {GTP}:NCF4:RAC2 {GTP}:NCF2 {phosphorylated}:NCF1 {phosphorylated}) {active} [microglia] (PMID 25377425)
194. MAPK14 {phosphorylated at T180} [microglia] activates NFkappaB cascade [microglia] (PMID 27889907)
195. PI3K cascade [microglia] activates Akt pathway [microglia] (PMID 28627590)
196. PI3K cascade [microglia] activates NADPH oxidase complex {active} [microglia] (PMID 23935251, 22503440, 21232086)
197. NCF1:NCF2:NCF4 [microglia] => NCF4:NCF1 {phosphorylated}:NCF2 {phosphorylated} [microglia] (catalysed by PI3K cascade [microglia]; PMID 22503440, 21232086)
198. Akt pathway [microglia] activates TGFB1 [microglia] (PMID 28627590)
199. Akt pathway [microglia] inhibits activated microglia M1 [microglia] (PMID 28627590)
200. Akt pathway [microglia] inhibits TNF [microglia] (PMID 28627590)
201. Akt pathway [microglia] inhibits microglia cell mediated neurotoxicity [microglia] (PMID 28627590)
202. Akt pathway [microglia] inhibits IL1B [microglia] (PMID 28627590)
203. NADPH [microglia] + O2 => H+ [microglia] + NADP(+) [microglia] + superoxide (catalysed by NADPH oxidase complex {active} [microglia]; PMID 22503440, 20195798, 21232086)
204. superoxide activates hydrogen peroxide (PMID 20303880)
205. superoxide => hydrogen peroxide (catalysed by SOD1; PMID 20195798)
206. hydrogen peroxide => hydrogen peroxide [microglia] (PMID 25091898)
207. hydrogen peroxide + Cl- => hypochloride (catalysed by MPO [astrocyte]; PMID 19296921)
208. hydrogen peroxide [microglia] activates NLRP3 inflammasome complex [microglia] (PMID 25091898)
209. hydrogen peroxide [microglia] activates NFkB cascade [microglia] (PMID 16393992, 25091898)
210. NLRP3 inflammasome complex [microglia] activates IL18 [microglia] (PMID 26091541, 25594175)
211. NLRP3 inflammasome complex [microglia] activates cytokine production [microglia] (PMID 25594175)
212. CASP1 {active} [microglia] => CASP1 {active} [microglia] (catalysed by NLRP3 inflammasome complex [microglia]; PMID 19812374, 21508263)
213. NLRP3 inflammasome complex [microglia] activates IL1B [microglia] (PMID 26091541, 25594175, 26272943, 27084336)
214. NCF4:NCF1 {phosphorylated}:NCF2 {phosphorylated} [microglia] => NCF2 {phosphorylated}:NCF1 {phosphorylated}:NCF4 [microglia] (transport; requires CYBB:TAC1 [microglia]; PMID 25209287)
215. RAC2 {GTP} [microglia] + CYBA:CYBB [microglia] + NCF2 {phosphorylated}:NCF1 {phosphorylated}:NCF4 [microglia] + RAC1 {GTP} [microglia] => NADPH oxidase complex (CYBA:CYBB:RAC1 {GTP}:NCF4:RAC2 {GTP}:NCF2 {phosphorylated}:NCF1 {phosphorylated}) {active} [microglia] (catalysed by CYBB:TAC1 [microglia]; PMID 22503440, 25209287, 21232086)
216. TNFRSF1A [microglia] => TNFR1 complex (TNFRSF1A {active}:TRAF2:RIPK1:TNF:TRADD) {active} [microglia] (catalysed by TNF; PMID 22024597)
217. TNFRSF1A [neuron] => TNFR1 complex (RIPK1:TNFRSF1A {active}:TNF:TRAF2:TRADD) {active} [neuron] (catalysed by TNF; PMID 23334208, 20303880)
218. TNF activates GLRX mRNA [nucleus] (PMID 27224303)
219. TNF may activate neuron death [neuron] (PMID 22024597)
220. TNF activates TNFRSF1A [microglia] (PMID 26157004)
221. TNFRSF1A [neuron] => TNFR1 complex (TNF:FADD:TNFRSF1A {active}:TRADD) [neuron] (catalysed by TNF; PMID 23334208, 10821442, 20303880)
222. TNFR1 complex (TNFRSF1A {active}:TRAF2:RIPK1:TNF:TRADD) {active} [microglia] activates NFkB cascade [microglia] (PMID 22024597)
223. TNFR1 complex (RIPK1:TNFRSF1A {active}:TNF:TRAF2:TRADD) {active} [neuron] activates MAP3K7 {active} [neuron] (PMID 22024597, 16724054)
224. GLRX mRNA [nucleus] activates microglia cell mediated neurotoxicity [microglia] (PMID 27224303)